Relations between molecules in a Homo sapiens pathway from PathBank.
The pairs below are inferred automatically from reactions and complexes. Any citations are for those, not for the pair itself.

- AKR1C4 catalyses a step that precedes the step catalysed by AKR1D1 [PMID 18624455, 21570127].
- AKR1D1 catalyses a step that precedes the step catalysed by AKR1C4 [PMID 7508385, 11158055, 12543708, 12604236, 18624455].
- CYP11A1 catalyses a step that precedes the step catalysed by CYP17A1.
- CYP11B1 catalyses a step that precedes the step catalysed by CYP11B2.
- CYP17A1 catalyses a step that precedes the step catalysed by CYP11A1; CYP21A2 [PMID 1864962, 3038528, 3487786, 7893148, 10406467, 16541276 and 3 more]; HSD3B1 [PMID 1944309, 2243100, 2770297, 9536209, 9931027, 10406467 and 15 more].
- CYP21A2 catalyses a step that precedes the step catalysed by CYP17A1, HSD11B2, HSD3B1, HSD3B2.
- HSD3B1 catalyses a step that precedes the step catalysed by CYP17A1 [PMID 1714904, 1944309, 2243100, 2770297, 2843762, 8550762 and 8 more]; CYP21A2 [PMID 1496017, 1864962, 1944309, 2243100, 2770297, 3038528 and 6 more].
- HSD3B2 catalyses a step that precedes the step catalysed by HSD11B2.
- Each of Dihydrocortisol, 5beta-dihydroaldosterone is consumed under control of AKR1C4, AKR1D1.
- Each of 3a,21-Dihydroxy-5b-pregnane-11,20-dione, 11b,21-Dihydroxy-5b-pregnane-3,20-dione, tetrahydrocortisol, Urocortisone is consumed under control of AKR1C4.
- 11b,17a,21-Trihydroxypreg-nenolone is consumed under control of HSD3B2.
- Each of 11b-Hydroxyprogesterone, dioxygen is consumed under control of CYP21A2.
- Each of 21-Deoxycortisol, electron donor is consumed under control of CYP17A1, CYP21A2.
- Each of (20R,22R)-20,22-dihydroxycholesterol, 22b-Hydroxycholesterol, (20R)-17alpha,20-dihydroxycholesterol is consumed under control of CYP11A1.
- 20-hydroxycholesterol is consumed under control of CYP11A1, CYP17A1.
- acceptor is consumed under control of CYP17A1.
- Each of NAD(+), 21-hydroxypregnenolone is consumed under control of HSD3B1.
- cholesterol is consumed under control of CYP11A1 [PMID 3024157, 9578606, 10888668, 11226075, 16054388, 16199348 and 2 more].
- 18-hydroxycorticosterone is consumed under control of CYP11B2 [PMID 1594605, 2256920, 2592361, 9177280, 9360501, 9625333 and 2 more].
- pregnenolone is consumed under control of CYP17A1 [PMID 1714904, 2843762, 7893148, 8550762, 9326943, 9435441 and 14 more]; CYP21A2; HSD3B1 [PMID 1944309, 2243100, 2770297, 12832414, 16023337, 16054388].
- corticosterone is consumed under control of CYP11B1, HSD11B2.
- cortisone is consumed under control of AKR1D1 [PMID 25500266].
- 11-deoxycorticosterone is consumed under control of CYP11B1 [PMID 11196410, 16054388].
- progesterone is consumed under control of AKR1D1 [PMID 18624455, 30928400]; CYP11B2; CYP17A1 [PMID 1714904, 2843762, 7893148, 8550762, 9326943, 9435441 and 12 more]; CYP21A2 [PMID 1496017, 1864962, 3038528, 3267225, 3487786, 8518786 and 7 more].
- 3alpha-hydroxy-5beta-pregnan-20-one is consumed under control of AKR1C4 [PMID 12604236].
- 17alpha-hydroxyprogesterone is consumed under control of CYP11B1; CYP21A2 [PMID 1864962, 3038528, 3487786, 16541276, 18381579, 18381580 and 1 more].
- cortisol is consumed under control of AKR1D1 [PMID 21276783, 30928400]; HSD11B2 [PMID 1885595, 2889032, 7859916, 11673786, 15466942, 17515840 and 3 more]; HSD3B2.
- 17,21-dihydroxy-5beta-pregnane-3,11,20-trione is consumed under control of AKR1C4 [PMID 8543560]; AKR1D1.
- 17alpha,21-dihydroxypregnenolone is consumed under control of CYP11B1, CYP21A2, HSD3B1.
- 11-deoxycortisol is consumed under control of CYP11B1 [PMID 1594605, 1741400, 2022736, 2592361, 8506298, 8768848 and 8 more].
- 17alpha-hydroxypregnenolone is consumed under control of CYP21A2; HSD3B1 [PMID 1944309, 2243100, 2770297, 12205101, 12832414].
- 5alpha-pregnane-3,20-dione is consumed under control of AKR1C4 [PMID 7382504, 10998348, 12604236]; AKR1D1.
- Tetrahydrocorticosterone is consumed under control of AKR1C4, HSD11B1.
- Dihydrocortisol is used to produce cortisol, tetrahydrocortisol.
- Each of 3a,21-Dihydroxy-5b-pregnane-11,20-dione, 11-dehydrocorticosterone is used to produce 21-Hydroxy-5b-pregnane-3,11,20-trione.
- 11b,17a,21-Trihydroxypreg-nenolone is used to produce cortisol.
- 11b,21-Dihydroxy-5b-pregnane-3,20-dione is used to produce Tetrahydrocorticosterone.
- 11b-Hydroxyprogesterone is used to produce acceptor, corticosterone.
- 21-Deoxycortisol is used to produce 11b-Hydroxyprogesterone, acceptor, cortisol, electron donor.
- (20R,22R)-20,22-dihydroxycholesterol is used to produce 4-methylpentanal, pregnenolone [PMID 3024157, 9578606, 21636783].
- 20-hydroxycholesterol is used to produce (20R)-17alpha,20-dihydroxycholesterol, (20R,22R)-20,22-dihydroxycholesterol.
- electron donor is used to produce 11-deoxycorticosterone, 11-deoxycortisol, 17alpha-hydroxypregnenolone, 17alpha-hydroxyprogesterone, 21-hydroxypregnenolone, acceptor, corticosterone, cortisol, water.
- acceptor is used to produce 11b-Hydroxyprogesterone, electron donor.
- dioxygen is used to produce 11-deoxycorticosterone, acceptor, water.
- NAD(+) is used to produce NADH, hydron, progesterone.
- cholesterol is used to produce 20-hydroxycholesterol [PMID 1525048]; 22b-Hydroxycholesterol.
- 18-hydroxycorticosterone is used to produce aldosterone [PMID 2256920, 2592361].
- pregnenolone is used to produce 21-hydroxypregnenolone, NADH, acceptor, hydron; progesterone [PMID 16023337]; 17alpha-hydroxypregnenolone [PMID 7893148, 10406467].
- corticosterone is used to produce 11-dehydrocorticosterone, 11b,21-Dihydroxy-5b-pregnane-3,20-dione; 18-hydroxycorticosterone [PMID 2256920, 2592361].
- Each of cortisone, Urocortisone is used to produce 17,21-dihydroxy-5beta-pregnane-3,11,20-trione.
- 11-deoxycorticosterone is used to produce corticosterone [PMID 1741400, 2592361].
- progesterone is used to produce 11b-Hydroxyprogesterone, 5alpha-pregnane-3,20-dione, acceptor, water; 11-deoxycorticosterone [PMID 3038528, 3487786, 16541276, 18381579, 18381580]; 17alpha-hydroxyprogesterone [PMID 7893148, 10406467].
- 3alpha-hydroxy-5beta-pregnan-20-one is used to produce 5alpha-pregnane-3,20-dione.
- 17alpha-hydroxyprogesterone is used to produce 21-Deoxycortisol, acceptor; 11-deoxycortisol [PMID 3038528, 3487786, 16541276, 18381579, 18381580].
- cortisol is used to produce 11b,17a,21-Trihydroxypreg-nenolone, Dihydrocortisol; cortisone [PMID 1885595, 2889032, 7859916, 11673786, 15466942].
- 17,21-dihydroxy-5beta-pregnane-3,11,20-trione is used to produce Urocortisone, cortisone.
- 17alpha,21-dihydroxypregnenolone is used to produce 11-deoxycortisol, 11b,17a,21-Trihydroxypreg-nenolone, 17alpha-hydroxypregnenolone.
- 21-hydroxypregnenolone is used to produce 11-deoxycorticosterone.
- tetrahydrocortisol is used to produce Dihydrocortisol.
- 11-deoxycortisol is used to produce cortisol [PMID 1741400, 2592361, 9536209, 15755848].
- 17alpha-hydroxypregnenolone is used to produce 17alpha-hydroxyprogesterone [PMID 12205101]; 17alpha,21-dihydroxypregnenolone.
- 5alpha-pregnane-3,20-dione is used to produce 3alpha-hydroxy-5beta-pregnan-20-one, progesterone.
- 22b-Hydroxycholesterol is used to produce (20R,22R)-20,22-dihydroxycholesterol.
- (20R)-17alpha,20-dihydroxycholesterol is used to produce 17alpha-hydroxypregnenolone, 4-methylpentanal.
- 5beta-dihydroaldosterone is used to produce 3alpha,11beta,21-Trihydroxy-20-oxo-5beta-pregnan-18-al, aldosterone.
- Tetrahydrocorticosterone is used to produce 11b,21-Dihydroxy-5b-pregnane-3,20-dione, 3a,21-Dihydroxy-5b-pregnane-11,20-dione.
- AKR1C4 controls production of 11b,21-Dihydroxy-5b-pregnane-3,20-dione, 17,21-dihydroxy-5beta-pregnane-3,11,20-trione, 21-Hydroxy-5b-pregnane-3,11,20-trione, 3alpha,11beta,21-Trihydroxy-20-oxo-5beta-pregnan-18-al, 3alpha-hydroxy-5beta-pregnan-20-one, 5alpha-pregnane-3,20-dione, Dihydrocortisol, Tetrahydrocorticosterone, Urocortisone, tetrahydrocortisol.
- AKR1D1 controls production of 17,21-dihydroxy-5beta-pregnane-3,11,20-trione, Dihydrocortisol, aldosterone, cortisol, cortisone, progesterone; 5alpha-pregnane-3,20-dione [PMID 18624455].
- CYP11A1 controls production of (20R,22R)-20,22-dihydroxycholesterol [PMID 3024157, 9578606]; 17alpha-hydroxypregnenolone, 20-hydroxycholesterol, 22b-Hydroxycholesterol; pregnenolone [PMID 11226075, 16054388, 16232916, 19900470]; 4-methylpentanal [PMID 16232916].
- CYP11B1 controls production of 11b,17a,21-Trihydroxypreg-nenolone, 18-hydroxycorticosterone, 21-Deoxycortisol; corticosterone [PMID 16054388]; cortisol [PMID 1741400, 2592361, 9536209, 16054388, 19900470, 22172629].
- CYP11B2 controls production of 11b-Hydroxyprogesterone; aldosterone [PMID 1741400, 2256920, 2592361, 12525251, 12783697, 15731365 and 4 more].
- CYP17A1 controls production of (20R)-17alpha,20-dihydroxycholesterol, 11b-Hydroxyprogesterone, acceptor, electron donor; 17alpha-hydroxyprogesterone [PMID 7893148, 10406467, 16030167, 17194026, 17386955, 21427057 and 1 more]; 17alpha-hydroxypregnenolone [PMID 7893148, 10406467, 16030167, 17194026, 17386955, 29100959].
- CYP21A2 controls production of 17alpha,21-dihydroxypregnenolone, 17alpha-hydroxypregnenolone, 21-hydroxypregnenolone, acceptor, corticosterone, cortisol, water; 11-deoxycorticosterone [PMID 1864962, 3038528, 3487786, 16541276, 17194026, 18381579 and 1 more]; 11-deoxycortisol [PMID 1864962, 3038528, 3487786, 16541276, 18381579, 18381580].
- HSD11B1 controls production of 3a,21-Dihydroxy-5b-pregnane-11,20-dione.
- HSD11B2 controls production of cortisone [PMID 1885595, 2889032, 7859916, 11673786, 15466942, 17515840 and 2 more]; 11-dehydrocorticosterone.
- HSD3B1 controls production of 11-deoxycorticosterone, 11-deoxycortisol, NADH, hydron; progesterone [PMID 1944309, 2243100, 2770297, 12832414, 16023337, 16054388]; 17alpha-hydroxyprogesterone [PMID 2243100, 12205101].
- HSD3B2 controls production of 11b,17a,21-Trihydroxypreg-nenolone, cortisol.
- 11b-Hydroxyprogesterone reacts with electron donor.
- 21-Deoxycortisol reacts with acceptor, electron donor.
- electron donor reacts with 17alpha-hydroxyprogesterone, dioxygen, pregnenolone, progesterone.
- dioxygen reacts with progesterone.
- NAD(+) reacts with pregnenolone.

Genes (11): AKR1C4, AKR1D1, CYP11A1, CYP11B1, CYP11B2, CYP17A1, CYP21A2, HSD11B1, HSD11B2, HSD3B1, HSD3B2
Small molecules (42): (20R)-17alpha,20-dihydroxycholesterol; (20R,22R)-20,22-dihydroxycholesterol; 11-dehydrocorticosterone; 11-deoxycorticosterone; 11-deoxycortisol; 11b,17a,21-Trihydroxypreg-nenolone; 11b,21-Dihydroxy-5b-pregnane-3,20-dione; 11b-Hydroxyprogesterone; 17,21-dihydroxy-5beta-pregnane-3,11,20-trione; 17alpha,21-dihydroxypregnenolone; 17alpha-hydroxypregnenolone; 17alpha-hydroxyprogesterone; 18-hydroxycorticosterone; 20-hydroxycholesterol; 21-Deoxycortisol; 21-Hydroxy-5b-pregnane-3,11,20-trione; 21-hydroxypregnenolone; 22b-Hydroxycholesterol; 3a,21-Dihydroxy-5b-pregnane-11,20-dione; 3alpha,11beta,21-Trihydroxy-20-oxo-5beta-pregnan-18-al; 3alpha-hydroxy-5beta-pregnan-20-one; 4-methylpentanal; 5alpha-pregnane-3,20-dione; 5beta-dihydroaldosterone; Dihydrocortisol; NAD(+); NADH; Tetrahydrocorticosterone; Urocortisone; acceptor; aldosterone; cholesterol; corticosterone; cortisol; cortisone; dioxygen; electron donor; hydron; pregnenolone; progesterone; tetrahydrocortisol; water

Pathway: Corticosterone Methyl Oxidase II Deficiency (CMO II)